Multi‐omics network of hyperglycemia‐induced vascular calcification
Hypotaurine Reduces Glucose‐Mediated Vascular Calcification. Marina A. Heuschkel, et al. Acta Physiol (Oxf). 2025 Jul 07;241(8). PMC12230643, F4

The multi‐omics network of hyperglycemia‐induced vascular calcification. (A) Multi‐omics network based on genes and metabolites differentially regulated, comparing 0 vs. 25 mM glucose treatment of calcifying human coronary artery smooth muscle cells. (B) Focused network on hypotaurine/taurine and cysteine metabolic pathways and their interactors. Blue nodes represent input molecules. Yellow nodes represent metabolites, and red nodes are based on protein–protein interactions from genes. Input: Differentially expressed genes (fold change 1.5, p < 0.05, day 3) and metabolites from the supernatant (fold change 1.2, p < 0.05, day 5) from the 0 vs. 25 mM glucose comparison. (C) Overview of the effect of glucose on the hypotaurine/taurine metabolic pathway. Blue: Decreased metabolites by glucose. Orange: Increased metabolites by glucose. White: Not regulated. Green: Enzyme gene names. (D) Abundance of secreted/extracellular hypotaurine based on an untargeted metabolomics approach. n = 3, each n represents an independent pSMC donor. Mean ± SD. One‐way ANOVA with Tukey's post hoc test

Text mining of the figure suggests these Homo sapiens genes: CBS, AGTRAP, GAD1, GAD2, ADO, GOT1, CSAD, TNIK, GOT2
